CPD-20918 (cpd36940) in ModelSEED biochemistry

formula C62H88CoN13O14PR2, charge 0; SMILES *.*.CC1=C2[N]3[C@H]([C@H](CC(N)=O)[C@@]2(C)CCC(=O)NC[C@@H](C)OP(=O)([O-])O[C@H]2[C@@H](O)[C@@H](n4cnc5cc(C)c(C)cc54)O[C@@H]2CO)[C@]2(C)[N+]4=C(C(C)=C5[N+]6=C(C=C7[N+](=C1[C@@H](CCC(N)=O)C7(C)C)[Co-2]364)[C@@H](CCC(N)=O)[C@]5(C)CC(N)=O)[C@@H](CCC(N)=O)[C@]2(C)CC(N)=O

Synonyms: cob(II)alamin-[CblC-CblD complex]

MetaCyc CPD-20918

Formed in:
- RH + CPD-20917 <=> CPD-20918 (rxn44082)
Consumed in:
- Protein-Histidines + CPD-20918 <=> H+ + 2 RH + Methionine-synthase-cob-II-alamins (rxn41469)
- CPD-20918 <=> RH + CPD-20904 (rxn42319)
- 2 ATP + 5 H+ + 2 Protein-Histidines + Reduced-Flavoproteins + 2 CPD-20918 <=> 2 Triphosphate + 4 RH + Oxidized-Flavoproteins + 2 Holo-Base-off-His-on-Enzymes (rxn43665)
- 2 ATP + 5 H+ + 2 Protein-Histidines + Reduced-Flavoproteins + 2 CPD-20918 <=> 2 Triphosphate + 4 RH + Oxidized-Flavoproteins + 2 B12-Methylmalonyl-CoA-Mutase (rxn45878)